MNXR165374: reaction in the MetaNetX namespace

Reaction: H(+) [side 1] + ADP [side 1] + alpha-ribazole [side 1] + phosphate [side 1] = ATP [side 1] + alpha-ribazole [side 2] + H2O [side 1]
Mass and charge balanced. Transport between compartments.
Compounds:
- H(+) (MNXM1; mnx:PROTON), H, charge 1, SMILES [H+]
- ADP (MNXM40333; chebi:456216), C10H12N5O10P2, charge -3, SMILES NC1=NC=NC2=C1N=CN2[C@@H]1O[C@H](COP(=O)([O-])OP(=O)([O-])[O-])[C@@H](O)[C@H]1O
- alpha-ribazole (MNXM729592; chebi:10329), C14H18N2O4, charge 0, SMILES CC1=C(C)C=C2C(=C1)N=CN2[C@H]1O[C@H](CO)[C@@H](O)[C@H]1O
- phosphate (MNXM9; chebi:43474), HO4P, charge -2, SMILES [H]OP(=O)([O-])[O-]
- ATP (MNXM3; chebi:30616), C10H12N5O13P3, charge -4, SMILES NC1=NC=NC2=C1N=CN2[C@@H]1O[C@H](COP(=O)([O-])OP(=O)([O-])OP(=O)([O-])[O-])[C@@H](O)[C@H]1O
- H2O (WATER; mnx:WATER), H2O, charge 0, SMILES [H]O[H]

The same reaction in each source database:
- MetaCyc TRANS-RXN-343: alpha-ribazole [outside] + ATP [inside] + H2O [inside] => alpha-ribazole [inside] + ADP [inside] + phosphate [inside] + H+ [inside]
